ggt7 (ZFIN:ZDB-GENE-190104-2)
GO-CAM causal activity model. Organism: Danio rerio.

Annotated activities:
- ggt7 acts causally upstream of or within fin regeneration [mutant phenotype: PMID 28871129]